MNXR117443: RXN-12253.c

Reaction: H(+) (MNXM1) + benzyl alcohol (MNXM562) + 1-hydroxy-6-oxocyclohex-2-ene-1-carboxylate (MNXM6951) = Benzyl-6-hydroxy-2-cyclohexene-on-oyl (MNXM8328) + H2O (WATER)
Mass and charge balanced.
Compounds:
- H(+) (MNXM1; mnx:PROTON), H, charge 1, SMILES [H+]
- benzyl alcohol (MNXM562; chebi:17987), C7H8O, charge 0, SMILES OCC1=CC=CC=C1
- 1-hydroxy-6-oxocyclohex-2-ene-1-carboxylate (MNXM6951; metacycM:CPD-13172), C7H7O4, charge -1, SMILES O=C([O-])C1(O)C=CCCC1=O
- Benzyl-6-hydroxy-2-cyclohexene-on-oyl (MNXM8328; chebi:195575), C14H14O4, charge 0, SMILES O=C1CCC=CC1(O)C(=O)OCC1=CC=CC=C1
- H2O (WATER; mnx:WATER), H2O, charge 0, SMILES [H]O[H]
EC numbers: 3.1.1.1 (carboxylesterase); 4.2.1; 4.2.1.-

The same reaction in each source database:
- MetaCyc RXN-12253: benzyl 1-hydroxy-6-oxocyclohex-2-ene-1-carboxylate + H2O = 1-hydroxy-6-oxocyclohex-2-ene-1-carboxylate + benzyl alcohol + H+
- ModelSEED rxn22712 (RXN-12253.c): H+ + Phenylcarbinol + 6-hydroxy-2-cyclohexen-one-carboxylate = H2O + benzyl-6-hydroxy-2-cyclohexene-on-oyl
